tetraiodothyroacetic acid
Homo sapiens, Comparative Toxicogenomics Database, MeSH C011126

Tetraiodothyroacetic acid results in decreased expression of mRNA:
- CASP2, CCND1, CDKN1A, MMP9, PCNA, TP53 (PMID 35151786)

Tetraiodothyroacetic acid results in increased expression of protein:
- CASP8, CYCS, PCNA (PMID 35151786)

Tetraiodothyroacetic acid results in decreased expression of protein modified form:
- MAPK1, MAPK3, STAT3 (PMID 35151786)

Tetraiodothyroacetic acid results in increased expression of mRNA:
- CASP2, CDKN1A (PMID 35151786)

Tetraiodothyroacetic acid results in increased expression of protein modified form:
- CASP3, CASP8 (PMID 35151786)

Tetraiodothyroacetic acid binds to protein:
- RXRA, THRB (PMID 31566444)

Tetraiodothyroacetic acid results in decreased expression of protein:
- CASP9 (PMID 35151786)

Tetraiodothyroacetic acid results in decreased phosphorylation of protein:
- KDR (PMID 35151786)

Tetraiodothyroacetic acid results in increased activity of protein:
- THRB (PMID 31077750)

Interactions in context:
- heteronemin inhibits the reaction [tetraiodothyroacetic acid results in increased expression of CASP2 mRNA] (PMID 35151786)
- heteronemin promotes the reaction [tetraiodothyroacetic acid results in decreased expression of CASP2 mRNA] (PMID 35151786)
- tetraiodothyroacetic acid inhibits the reaction [heteronemin results in decreased expression of CASP2 mRNA] (PMID 35151786)
- heteronemin promotes the reaction [tetraiodothyroacetic acid results in increased expression of CASP3 protein modified form] (PMID 35151786)
- tetraiodothyroacetic acid promotes the reaction [heteronemin results in increased expression of CASP3 protein modified form] (PMID 35151786)
- heteronemin promotes the reaction [tetraiodothyroacetic acid results in increased expression of CASP8 protein modified form] (PMID 35151786)
- [tetraiodothyroacetic acid affects the susceptibility to heteronemin] which results in increased expression of CASP8 protein modified form (PMID 35151786)
- tetraiodothyroacetic acid inhibits the reaction [heteronemin results in increased expression of CASP9 protein modified form] (PMID 35151786)
- [heteronemin affects the susceptibility to tetraiodothyroacetic acid] which results in decreased expression of CCND1 protein (PMID 35151786)
- heteronemin inhibits the reaction [tetraiodothyroacetic acid results in decreased expression of CCND1 mRNA] (PMID 35151786)
- [tetraiodothyroacetic acid affects the susceptibility to heteronemin] which results in decreased expression of CCND1 mRNA (PMID 35151786)
- [tetraiodothyroacetic acid affects the susceptibility to heteronemin] which results in increased expression of CCND1 protein (PMID 35151786)
- tetraiodothyroacetic acid promotes the reaction [heteronemin results in decreased expression of CCND1 protein] (PMID 35151786)
- heteronemin inhibits the reaction [tetraiodothyroacetic acid results in decreased expression of CDKN1A mRNA] (PMID 35151786)
- heteronemin inhibits the reaction [tetraiodothyroacetic acid results in increased expression of CDKN1A mRNA] (PMID 35151786)
- tetraiodothyroacetic acid inhibits the reaction [heteronemin affects the expression of CDKN1A mRNA] (PMID 35151786)
- tetraiodothyroacetic acid inhibits the reaction [heteronemin results in decreased expression of CDKN1A mRNA] (PMID 35151786)
- tetraiodothyroacetic acid promotes the reaction [heteronemin results in increased expression of CYCS protein] (PMID 35151786)
- [heteronemin affects the susceptibility to tetraiodothyroacetic acid] which results in decreased expression of MAPK1 protein modified form (PMID 35151786)
- heteronemin promotes the reaction [tetraiodothyroacetic acid results in decreased expression of MAPK1 protein modified form] (PMID 35151786)
- tetraiodothyroacetic acid promotes the reaction [heteronemin results in decreased expression of MAPK1 protein modified form] (PMID 35151786)
- [heteronemin affects the susceptibility to tetraiodothyroacetic acid] which results in decreased expression of MAPK3 protein modified form (PMID 35151786)
- heteronemin promotes the reaction [tetraiodothyroacetic acid results in decreased expression of MAPK3 protein modified form] (PMID 35151786)
- tetraiodothyroacetic acid promotes the reaction [heteronemin results in decreased expression of MAPK3 protein modified form] (PMID 35151786)
- heteronemin inhibits the reaction [tetraiodothyroacetic acid results in decreased expression of MMP9 mRNA] (PMID 35151786)
- tetraiodothyroacetic acid inhibits the reaction [heteronemin results in increased expression of MMP9 mRNA] (PMID 35151786)
- tetraiodothyroacetic acid promotes the reaction [THRA protein binds to NCOA2 protein] (PMID 31566444)
- tetraiodothyroacetic acid promotes the reaction [THRB protein binds to NCOA2 protein] (PMID 31566444)
- tetraiodothyroacetic acid inhibits the reaction [Thyroxine inhibits the reaction [THRB protein binds to NCOR1 protein]] (PMID 22227104)
- tetraiodothyroacetic acid inhibits the reaction [Triiodothyronine inhibits the reaction [THRB protein binds to NCOR1 protein]] (PMID 22227104)
- tetraiodothyroacetic acid inhibits the reaction [Thyroxine inhibits the reaction [THRB protein binds to NCOR2 protein]] (PMID 22227104)
- tetraiodothyroacetic acid inhibits the reaction [Triiodothyronine inhibits the reaction [THRB protein binds to NCOR2 protein]] (PMID 22227104)
- tetraiodothyroacetic acid binds to and results in increased activity of NR1I2 protein (PMID 33049310)
- heteronemin inhibits the reaction [tetraiodothyroacetic acid results in increased expression of PCNA protein] (PMID 35151786)
- heteronemin promotes the reaction [tetraiodothyroacetic acid results in decreased expression of PCNA mRNA] (PMID 35151786)
- [tetraiodothyroacetic acid affects the susceptibility to heteronemin] which results in increased expression of PCNA protein (PMID 35151786)
- tetraiodothyroacetic acid promotes the reaction [heteronemin results in decreased expression of PCNA mRNA] (PMID 35151786)
- tetraiodothyroacetic acid binds to and results in increased activity of PPARG protein (PMID 33049310)
- [heteronemin co-treated with tetraiodothyroacetic acid] results in decreased expression of STAT3 protein (PMID 35151786)
- tetraiodothyroacetic acid binds to and results in increased activity of THRA protein (PMID 33049310)
- tetraiodothyroacetic acid binds to and results in increased activity of THRB protein (PMID 33049310)
- [heteronemin affects the susceptibility to tetraiodothyroacetic acid] which results in decreased expression of TP53 mRNA (PMID 35151786)
- heteronemin promotes the reaction [tetraiodothyroacetic acid results in decreased expression of TP53 mRNA] (PMID 35151786)
- tetraiodothyroacetic acid promotes the reaction [heteronemin results in decreased expression of TP53 mRNA] (PMID 35151786)

Effects on cell and tissue processes:
- heteronemin promotes the reaction [tetraiodothyroacetic acid results in increased negative regulation of cell migration], in Lung, Cell Line, Tumor (PMID 35151786)
- tetraiodothyroacetic acid results in increased negative regulation of cell migration, in Lung, Cell Line, Tumor (PMID 35151786)
- [heteronemin affects the susceptibility to tetraiodothyroacetic acid] which results in increased negative regulation of cellular metabolic process, in Lung, Cell Line, Tumor (PMID 35151786)
- tetraiodothyroacetic acid promotes the reaction [heteronemin results in increased negative regulation of cellular metabolic process], in Lung, Cell Line, Tumor (PMID 35151786)
